MYC (MYC proto-oncogene, bHLH transcription factor) (part 1 of 5)
Homo sapiens, CollecTRI2

Regulator class: DNA-binding transcription factor
Content: signed links from curated resources and from text mining of abstracts (ExTRI2); counts in brackets are statements of an increase or a decrease

Activated targets (946):
- AATF: ExTRI2 (2 up, 0 down); PMID 29367285, 20549547, 20924650
- ABCB1: ExTRI2, GEREDB (3 up, 1 down); PMID 11776085, 12768760, 15642200, 25461681, 27108904, 26407074
- ABCB4: ExTRI2; PMID 16353156
- ABCB5: ExTRI2 (7 up, 0 down); PMID 25689483, 30944638, 31107974, 27108904
- ABCC1: ExTRI2 (2 up, 0 down); PMID 19239227, 32916774
- ABCC2: ExTRI2; PMID 19239227
- ABCG2: ExTRI2 (4 up, 0 down); PMID 30944638, 31462708, 21693596, 19239227, 20233711, 35394639, 27108904
- ABL1: ExTRI2 (3 up, 0 down); PMID 25644089, 34953803, 25765543
- ACACA: ExTRI2 (2 up, 1 down); PMID 32002539, 33199826, 36126301
- ACAD9: ExTRI2; PMID 31623618
- ACLY: ExTRI2; PMID 33199826, 35282044
- ACOD1: ExTRI2 (16 up, 3 down); PMID 11673469, 9869632, 12177005, 9811896, 10931841, 10657901, 11296295, 16714225 and 6 more
- ACTA1: ExTRI2; PMID 31171361
- ADAMTS17: ExTRI2 (2 up, 0 down); PMID 24906090
- ADAMTS9: ExTRI2; PMID 30217729
- ADHFE1: ExTRI2 (2 up, 0 down); PMID 29202474, 30250890
- ADRB1: ExTRI2, TFactS, GEREDB (7 up, 0 down); PMID 12464932, 11476950, 12742828
- ADSL: Pavlidis2021; PMID 18628958
- AFF4: ExTRI2; PMID 37063434
- AFMID: ExTRI2; PMID 31416966
- AHCY (adenosylhomocysteinase): ExTRI2 (3 up, 0 down); PMID 24681440, 19805518, 38003292, 21118133
- AICDA (activation induced cytidine deaminase): ExTRI2; PMID 22168746
- AIMP2: TFactS, DoRothEA_A (2 up, 0 down); PMID 11085504
- AKT1 (AKT serine/threonine kinase 1): ExTRI2 (9 up, 6 down); PMID 18722373, 25829425, 16788862, 37749554, 34244479, 28159923, 21400515, 29228674 and 4 more
- ALK (ALK receptor tyrosine kinase): ExTRI2; PMID 29885057
- ALKBH5: ExTRI2 (2 up, 0 down); PMID 33426808, 34997181
- ALOX15: ExTRI2; PMID 22067385
- ALPP: ExTRI2; PMID 36803548
- AMBRA1: ExTRI2; PMID 34302498
- APAF1: ExTRI2; PMID 10102818
- APEX1: ExTRI2, HTRI, TFactS, DoRothEA_A (3 up, 0 down); PMID 12695333, 14519204, 11085504, 11983916, 17452451, 9506886, 16554306
- APP: ExTRI2, HTRI, DoRothEA_A; PMID 12695333, 11043399
- AR: ExTRI2, NTNU Curated (11 up, 1 down); PMID 12742828, 18623111, 30820039, 32324216, 28412251, 22128178, 26056150, 10551783 and 2 more
- AREG: ExTRI2; PMID 36502574
- ARL2BP: ExTRI2; PMID 22350759
- ASCL1: ExTRI2 (2 up, 0 down); PMID 35612556, 36872049, 36263020
- ASMTL-AS1: ExTRI2; PMID 32722884
- ASS1: ExTRI2, TRRUST, DoRothEA_A (10 up, 2 down); PMID 19934275, 35121952, 31887630, 21152246, 27765932, 36978187, 26096933, 26771234 and 1 more
- ATF2: ExTRI2; PMID 11781825, 23416976
- ATF3: ExTRI2, TRRUST (2 up, 2 down); PMID 21384303, 15990869, 37268198, 33262248, 37742107
- ATF4: ExTRI2, HTRI, TFactS, NTNU Curated, DoRothEA_A; PMID 12695333, 23612979, 31263264, 29257326
- ATF6 (activating transcription factor 6): ExTRI2 (2 up, 0 down); PMID 33268949, 32724824
- ATF7: ExTRI2, HTRI, TFactS, DoRothEA_A; PMID 12695333, 23416976
- ATIC: Pavlidis2021; PMID 18628958
- ATM: ExTRI2, GEREDB (2 up, 0 down); PMID 17277230, 12746474, 16582589, 10822387
- AURKA: ExTRI2, GEREDB, NTNU Curated (4 up, 2 down); PMID 20519624, 20890087, 14744757, 20682043, 25284017, 33754029, 23411487, 32885168 and 5 more
- AURKB: ExTRI2 (7 up, 0 down); PMID 32049046, 25411027, 37096681, 32885168, 20519624, 25739120, 20157117, 26772203
- BAALC-AS1: ExTRI2; PMID 33476486
- BACH2 (BACH transcriptional regulator 2): ExTRI2; PMID 24450488
- BAG1 (BAG cochaperone 1): ExTRI2; PMID 21986497, 30902071
- BAK1: ExTRI2; PMID 23589839
- BAX: ExTRI2, HTRI, DoRothEA_A (27 up, 7 down); PMID 12695333, 11103792, 36765389, 27543492, 11416148, 11844794, 10822369, 30038718 and 24 more
- BBC3 (BCL2 binding component 3): ExTRI2, HTRI, TFactS, GEREDB, DoRothEA_A (7 up, 8 down); PMID 12695333, 19815507, 20145032, 3919617, 21835778, 23816886, 12384701, 23243310 and 6 more
- BCAT1: ExTRI2, TFactS, Pavlidis2021 (10 up, 0 down); PMID 1340466, 27246112, 9674700, 23758864, 17007058, 8934531, 37700640, 27698837 and 3 more
- BCKDHA: ExTRI2, TFactS; PMID 2140484, 24196438
- BCL2: ExTRI2, HTRI, TRRUST, TFactS, NTNU Curated, DoRothEA_A (23 up, 17 down); PMID 12695333, 18809243, 17404573, 16316993, 26915294, 32650615, 29383100, 17331788 and 39 more
- BCL2L11: ExTRI2, GEREDB (26 up, 9 down); PMID 16169462, 29060932, 25147211, 32591507, 21899728, 24552990, 15079075, 21664042 and 14 more
- BCL2L12: ExTRI2, HTRI, TFactS, DoRothEA_A; PMID 12695333, 34464659
- BCL6: ExTRI2, GEREDB (2 up, 1 down); PMID 19881537, 35511691, 12594230, 30323893
- BCR: ExTRI2, SIGNOR (4 up, 0 down); PMID 26179066
- BCYRN1: ExTRI2; PMID 25866480
- BDP1: ExTRI2; PMID 16541106
- BGLAP (bone gamma-carboxyglutamate protein): ExTRI2; PMID 18655182
- BIRC5: ExTRI2, GEREDB (4 up, 0 down); PMID 17170079, 19602047, 20508797, 33754029, 17589519, 30991025
- BMI1: ExTRI2, TRRUST, NTNU Curated (12 up, 3 down); PMID 21856782, 20697353, 16537449, 17151361, 25552924, 19966300, 27893710, 29050200 and 9 more
- BMP2: ExTRI2 (2 up, 0 down); PMID 36803548, 34977008, 16702923
- BMP7: ExTRI2; PMID 21317922, 36476835
- BOP1: ExTRI2; PMID 32805281
- BRCA1: ExTRI2, TFactS, DoRothEA_A (10 up, 0 down); PMID 11983916, 20940401, 21668996, 30736840, 15071503
- BSG (basigin (Ok blood group)): ExTRI2, HTRI, NTNU Curated, DoRothEA_A (3 up, 0 down); PMID 12695333, 24906624, 30068332
- BTK: ExTRI2 (2 up, 0 down); PMID 28368423, 34732441, 26254443
- BUB1B: ExTRI2, GEREDB (3 up, 0 down); PMID 17297307, 23764397, 7715770
- BZW2: ExTRI2; PMID 37067340
- C1GALT1: ExTRI2; PMID 29906246
- C1QBP: ExTRI2, TFactS (4 up, 0 down); PMID 11983916, 25528767
- CACNA1C: ExTRI2; PMID 25807982
- CAD (carbamoyl-phosphate synthetase 2, aspartate transcarbamylase, and dihydroorotase): TRRUST, TFactS, DoRothEA_A (2 up, 0 down); PMID 10931841, 17706770, 14519204, 11983916
- CAMP: ExTRI2; PMID 37068229
- CAMSAP1: ExTRI2; PMID 35227262
- CARM1: ExTRI2; PMID 31948749
- CASC2: ExTRI2; PMID 32549759
- CASP3: ExTRI2 (3 up, 1 down); PMID 26586481, 18802399, 28791345, 30593588
- CASP8: ExTRI2, HTRI, GEREDB, DoRothEA_A (3 up, 1 down); PMID 12695333, 15367674, 28150398, 16093321, 9879987, 30593588, 21903094
- CASP9: ExTRI2, HTRI, DoRothEA_A (3 up, 0 down); PMID 12695333, 22906261, 10102818, 27269919
- CAT: ExTRI2 (9 up, 2 down); PMID 8670835, 12565711, 1915867, 8542591, 23726881, 9548565, 25121987, 8200908
- CBX3: ExTRI2, HTRI, TFactS, DoRothEA_A (3 up, 0 down); PMID 12747840, 28967902
- CCAT1: ExTRI2, Pavlidis2021 (15 up, 0 down); PMID 26225650, 28978096, 28184029, 28078015, 23143645, 25185650, 31790145, 37936306 and 1 more
- CCAT2: ExTRI2; PMID 25919911
- CCDC40: ExTRI2; PMID 34689164
- CCL2: ExTRI2; PMID 37280393
- CCL20: ExTRI2; PMID 37280393
- CCN2: ExTRI2; PMID 23681229
- CCNA2: ExTRI2, TRRUST, TFactS, SIGNOR, GEREDB, DoRothEA_A (18 up, 1 down); PMID 7608142, 14519204, 12835716, 8386381, 10713672, 29622465, 33170148, 8670807 and 14 more
- CCNB1: ExTRI2, HTRI, TRRUST, TFactS, GEREDB, DoRothEA_A (11 up, 3 down); PMID 12747840, 11522645, 11983916, 19470724, 34989469, 32167787, 18408012, 14562020 and 10 more
- CCNB2: NTNU Curated; PMID 20857481
- CCND1: ExTRI2, HTRI, TRRUST, TFactS, GOA, SIGNOR, NTNU Curated, Pavlidis2021, DoRothEA_A (43 up, 29 down); PMID 17881732, 14757441, 8196642, 18809243, 19698176, 21933022, 11085504, 19786833 and 62 more
- CCND2: ExTRI2, TRRUST, TFactS, SIGNOR, NTNU Curated, DoRothEA_A (28 up, 3 down); PMID 9339900, 21790895, 14519204, 7526316, 10508165, 26393798, 14660677, 11511535 and 23 more
- CCND3: ExTRI2, GEREDB (3 up, 1 down); PMID 8816437, 20566697, 21669870, 17013808
- CCNE1: ExTRI2, TRRUST, TFactS, SIGNOR, GEREDB, DoRothEA_A (11 up, 1 down); PMID 20607601, 14519204, 11983916, 9188852, 18802399, 29995582, 11687642, 29044221 and 1 more
- CCNE2: ExTRI2; PMID 23181557
- CCNL2: ExTRI2 (2 up, 0 down); PMID 24704206, 28915664, 11720740, 31631728, 30909496, 18798339, 8816437
- CCT3: TFactS; PMID 11983916
- CCT5: HTRI, TFactS, DoRothEA_A (2 up, 0 down); PMID 12747840
- CCT6A: TFactS; PMID 11085504
- CD19: ExTRI2; PMID 16007143
- CD209: ExTRI2; PMID 32488108, 22067385
- CD274 (CD274 molecule): ExTRI2 (66 up, 12 down); PMID 36513250, 32194890, 30007230, 27012831, 36583862, 26966191, 34251762, 37377735 and 58 more
- CD276: ExTRI2 (2 up, 1 down); PMID 31382461, 37114557
- CD34: ExTRI2; PMID 28717251
- CD38: ExTRI2, TRRUST (3 up, 0 down); PMID 11519042, 7836923
- CD4: GEREDB; PMID 1321339
- CD44: ExTRI2 (4 up, 1 down); PMID 31569404, 31897227, 35475886
- CD47: ExTRI2 (6 up, 1 down); PMID 27012831, 36274066, 34968486, 37221625, 27113275, 37393598, 31712778, 31288832 and 2 more
- CD79A: ExTRI2; PMID 28368423
- CDC25A: ExTRI2, TFactS, SIGNOR, DoRothEA_A (25 up, 2 down); PMID 11154267, 9674700, 8700224, 11494150, 15677471, 12406560, 9751615, 10205150 and 26 more
- CDC25B: ExTRI2, GEREDB; PMID 9751615, 11689596, 9563496
- CDC25C: ExTRI2, HTRI, TRRUST, TFactS, DoRothEA_A (5 up, 0 down); PMID 12747840, 22446629, 8700224, 30736840, 24704206, 9751615
- CDC34: ExTRI2, TRRUST (2 up, 0 down); PMID 21252116
- CDC42 (cell division cycle 42): ExTRI2 (2 up, 0 down); PMID 27566402, 12426222
- CDC45: ExTRI2 (2 up, 0 down); PMID 29622465, 30029875, 23643534, 31812951, 32080866, 30911685
- CDC7 (cell division cycle 7): ExTRI2; PMID 34881526
- CDCA7: ExTRI2, TRRUST, NTNU Curated (3 up, 0 down); PMID 16580749, 23166294, 11598121, 15994934, 37248764, 15994933, 12702757, 31221787
- CDH2: ExTRI2, GEREDB (3 up, 3 down); PMID 15545632, 26407074, 31324362, 20144848
- CDK1: ExTRI2, TFactS, GEREDB (14 up, 3 down); PMID 11085504, 2237430, 8065306, 18802399, 32167787, 27988300, 24502923, 7682222 and 8 more
- CDK11B: ExTRI2, TFactS (2 up, 0 down); PMID 11983916
- CDK16 (cyclin dependent kinase 16): ExTRI2; PMID 25402633
- CDK2: ExTRI2, TRRUST, NTNU Curated (26 up, 2 down); PMID 21384303, 12937171, 8648097, 33541412, 25630654, 20818171, 16899113, 17013808 and 26 more
- CDK3: ExTRI2; PMID 9811456
- CDK4: ExTRI2, HTRI, TRRUST, TFactS, IntAct, SIGNOR, Pavlidis2021, DoRothEA_A (29 up, 3 down); PMID 15208653, 18414489, 22395148, 10688915, 21384303, 11983916, 14519204, 24951594 and 30 more
- CDK6: ExTRI2, TRRUST, TFactS, SIGNOR, DoRothEA_A (9 up, 1 down); PMID 22395148, 12835716, 29644114, 9468463, 34088288, 10373516, 30662872, 35264707 and 4 more
- CDK7: ExTRI2 (3 up, 1 down); PMID 24704206, 30651597, 12070150, 10373516
- CDK8: ExTRI2; PMID 9165241
- CDKN2A: ExTRI2, TFactS, SIGNOR, GEREDB, NTNU Curated (25 up, 12 down); PMID 11062467, 20551174, 12835716, 20023701, 23342141, 16537449, 29641997, 19966300 and 24 more
- CDKN2B-AS1: ExTRI2; PMID 27307748
- CDKN2D: ExTRI2; PMID 28246384, 17974917
- CDKN3: ExTRI2 (2 up, 1 down); PMID 30182856, 20140661, 7715748
- CDT1: ExTRI2 (2 up, 0 down); PMID 24309437
- CEACAM5: ExTRI2, HTRI, TFactS, DoRothEA_A; PMID 12695333, 17657737
- CEBPZ: ExTRI2, TFactS (2 up, 0 down); PMID 38213308
- CERS6: ExTRI2 (2 up, 0 down); PMID 37130182
- CHD1: ExTRI2; PMID 24735615
- CHD4: ExTRI2; PMID 31519689
- CHEK1 (checkpoint kinase 1): ExTRI2, TRRUST (9 up, 1 down); PMID 23269272, 7715234, 19179467, 33206174, 27449089, 27358488, 21933891, 21289283 and 2 more
- CHEK2: ExTRI2, TRRUST (4 up, 0 down); PMID 23269272, 22030621
- CHI3L1: GEREDB; PMID 17160890
- CIB1 (calcium and integrin binding 1): ExTRI2; PMID 21818355
- CITED1: ExTRI2; PMID 19161241
- CKS2: TFactS, DoRothEA_A (2 up, 0 down); PMID 11085504
- CLIC1: ExTRI2; PMID 35260554
- CLIC4: ExTRI2, GEREDB (4 up, 0 down); PMID 17443730, 16316993, 33014825, 17200346
- CLK3: ExTRI2, SIGNOR (3 up, 0 down); PMID 32453420
- CLN3: ExTRI2; PMID 28390177, 25051496
- COL10A1: ExTRI2; PMID 30836996
- CR1: ExTRI2; PMID 9048341
- CR2: ExTRI2, HTRI; PMID 12695333, 37773203
- CRMP1: ExTRI2; PMID 35085814
- CRYBG1: TFactS; PMID 11085504
- CSNK1A1: ExTRI2; PMID 25402633
- CSNK1E: ExTRI2; PMID 22623531
- CTCF: ExTRI2; PMID 16731911
- CTNNB1: ExTRI2 (7 up, 1 down); PMID 18635524, 37150844, 31623618, 30038718, 37695389, 27821172, 35158834, 31905596 and 4 more
- CTPS1: ExTRI2, Pavlidis2021 (3 up, 0 down); PMID 18628958, 34281398, 37226519
- CTSK: ExTRI2; PMID 34933640
- CTSL: ExTRI2; PMID 25927437
- CUL1 (cullin 1): ExTRI2, SIGNOR (5 up, 0 down); PMID 12835716, 10970882
- CUL4A: ExTRI2 (2 up, 0 down); PMID 30945288
- CUL4B: ExTRI2 (5 up, 0 down); PMID 30945288, 37925424
- CXCL1: ExTRI2; PMID 32539808
- CXCL3: ExTRI2; PMID 33568427
- CXCL8: ExTRI2, CytReg (6 up, 2 down); PMID 21925595, 26508814, 12456400, 22366374, 29989583, 35365616, 29769142, 32539808
- CXCR4: ExTRI2, TRRUST, TFactS, GEREDB, NTNU Curated, DoRothEA_A (9 up, 2 down); PMID 10229837, 23788635, 20221419, 36718632, 11145693, 34255748, 34363012
- CYP2C9: ExTRI2, GEREDB (2 up, 0 down); PMID 16818632
- CYP2E1: ExTRI2 (3 up, 0 down); PMID 30563421, 36729410
- D2HGDH: ExTRI2; PMID 32101699
- DANCR: ExTRI2; PMID 29180471
- DBF4: ExTRI2; PMID 35850776
- DCAF4: ExTRI2; PMID 30945288
- DCN: ExTRI2; PMID 7935375
- DCST1: ExTRI2; PMID 31897227
- DDR2 (discoidin domain receptor tyrosine kinase 2): ExTRI2, NTNU Curated (3 up, 0 down); PMID 18664364, 18821853, 16087782
- DDX11-AS1: ExTRI2; PMID 27477908
- DDX18: HTRI, TRRUST, TFactS, DoRothEA_A (2 up, 0 down); PMID 12747840, 8861962, 14519204
- DDX3Y: ExTRI2; PMID 34624215
- DDX5: ExTRI2, TFactS, DoRothEA_A (4 up, 1 down); PMID 11085504, 10648785, 24469041, 33425256, 25499975
- DDX52: ExTRI2; PMID 34399732
- DEK: ExTRI2; PMID 33232276
- DEPTOR: ExTRI2; PMID 29666061
- DERL1: ExTRI2; PMID 31670413
- DGKQ: ExTRI2; PMID 30229432
- DHFR: ExTRI2, GEREDB (6 up, 0 down); PMID 9674878, 1886715, 9308243, 8036154, 8570205, 17917571, 7739536
- DHODH: SIGNOR, Pavlidis2021 (4 up, 0 down); PMID 18628958
- DHX33: ExTRI2; PMID 28498893
- DKC1: ExTRI2, HTRI, TFactS, DoRothEA_A (2 up, 0 down); PMID 12695333, 17822678, 27197171
- DLG1: ExTRI2 (4 up, 0 down); PMID 33407499
- DLK1: ExTRI2 (2 up, 0 down); PMID 31061957, 28964793
- DLL1: ExTRI2; PMID 34051011
- DNAH8: ExTRI2; PMID 37301535
- DNAJB1: TFactS; PMID 11983916
- DNMT1: ExTRI2 (8 up, 0 down); PMID 34321275, 28490812, 31628193, 29100357, 30141584
- DNMT3A: ExTRI2; PMID 34623601, 19623543, 19786833
- DNMT3B: ExTRI2 (5 up, 1 down); PMID 29100357, 23368921, 19623543, 23315164, 25639876, 23153537
- DNPH1: ExTRI2, DoRothEA_A; PMID 17234634, 9271375, 11991256, 11255166
- DPEP1: ExTRI2; PMID 32896379
- DPP7: ExTRI2; PMID 19556882
- DPY30: HTRI, TFactS, DoRothEA_A (2 up, 0 down); PMID 12747840
- DROSHA: ExTRI2 (2 up, 0 down); PMID 23735886
- DSG2: ExTRI2; PMID 12485423
- DUSP2: ExTRI2; PMID 23592794
- DUSP7: ExTRI2; PMID 23592794
- DYNLL1: ExTRI2 (2 up, 0 down); PMID 26832406
- E2F1: ExTRI2, HTRI, TFactS, DoRothEA_A (12 up, 3 down); PMID 12695333, 19603422, 11494151, 11526483, 15944709, 19806017, 23237561, 30079588 and 14 more
- E2F2: ExTRI2 (2 up, 0 down); PMID 11060032, 11511364, 28209620
- E2F3: ExTRI2, TFactS, GEREDB (5 up, 0 down); PMID 10779353, 11511364, 22814619, 25630654
- E2F5: ExTRI2; PMID 10738311
- EBNA1BP2: ExTRI2, TRRUST (2 up, 0 down); PMID 22169551, 24481446
- EEF1A1: ExTRI2; PMID 37075745
- EEF2: TFactS; PMID 11085504
- EFNB2: ExTRI2; PMID 18171987
- EFTUD2: ExTRI2 (3 up, 0 down); PMID 38163859
- EGFR: ExTRI2 (3 up, 0 down); PMID 28778566, 19331129, 16093321, 29435005, 30683916
- EGLN3: ExTRI2; PMID 34785777
- EGR2: ExTRI2; PMID 21187408
- EHD1: ExTRI2; PMID 34217785
- EHMT2: ExTRI2; PMID 36896891
- EI24: TFactS; PMID 11983916
- EIF1AX: ExTRI2; PMID 35080085
- EIF2A (eukaryotic translation initiation factor 2A): ExTRI2 (5 up, 0 down); PMID 8327497, 8603359, 35307764
- EIF2AK3: ExTRI2; PMID 21844326, 21933022
- EIF2AK4: ExTRI2 (2 up, 1 down); PMID 35307764, 34280258, 31263264
- EIF3B: TFactS; PMID 11983916
- EIF3C: HTRI, TFactS, DoRothEA_A (2 up, 0 down); PMID 12747840
- EIF4B: HTRI, TFactS, DoRothEA_A (2 up, 0 down); PMID 12747840
- EIF4E: ExTRI2, HTRI, TFactS, NTNU Curated, DoRothEA_A (17 up, 1 down); PMID 12695333, 14519204, 16112647, 8327497, 16024782, 8756633, 10216943, 8603359 and 7 more
- EIF4G1: ExTRI2; PMID 32593299, 25611295, 22573234, 19773439
- EIF5: TFactS; PMID 11983916
- ELF2 (E74 like ETS transcription factor 2): ExTRI2; PMID 37248433
- ELF5: ExTRI2; PMID 26427040
- ELFN1: ExTRI2 (3 up, 0 down); PMID 35857351
- EML4: ExTRI2; PMID 29885057
- EMP1: ExTRI2, TFactS, NTNU Curated; PMID 10207076, 16204036, 12730682
- ENC1: ExTRI2 (2 up, 0 down); PMID 33551826
- ENDOU: TFactS; PMID 11085504
- ENO1: ExTRI2, HTRI, TFactS, GOA, SIGNOR, DoRothEA_A (6 up, 0 down); PMID 12695333, 1451920411983916, 11085504, 1451920411085504, 10823814, 35689245, 15459207, 35125823 and 3 more
- ENO2: ExTRI2, TFactS (2 up, 0 down); PMID 2557616, 1712250
- ENPP7: ExTRI2; PMID 12885774
- EPAS1: ExTRI2 (2 up, 0 down); PMID 31266772
- EPHA2: ExTRI2 (2 up, 2 down); PMID 11968011, 30451837, 31887630, 18171987
- EPHB1 (EPH receptor B1): ExTRI2 (2 up, 0 down); PMID 14670931, 29143973
- EPHB2: ExTRI2; PMID 27182202
- EPRS1: TFactS; PMID 11983916
- ERBB2: ExTRI2, GEREDB (3 up, 3 down); PMID 7906953, 1670896, 19331129, 11925118, 23746245, 29523126
- ERBB3: ExTRI2; PMID 24685132
- ERCC5: ExTRI2; PMID 37491889
- EREG: ExTRI2; PMID 36502574
- ERP29: ExTRI2; PMID 21667264
- ESR1: ExTRI2 (2 up, 0 down); PMID 31519689, 25436982, 19528081
- ESRP1: ExTRI2; PMID 31570856
- ESRP2: ExTRI2; PMID 29401653
- ESRRA: ExTRI2 (2 up, 0 down); PMID 28530645, 28530641
- ESRRB: ExTRI2; PMID 37350664
- EVA1A: ExTRI2 (2 up, 0 down); PMID 31754186
- EXOSC8: HTRI, TFactS, DoRothEA_A (2 up, 0 down); PMID 12747840
- EZH2: ExTRI2, NTNU Curated (18 up, 6 down); PMID 19197161, 21901171, 18713946, 21941025, 22184065, 27341160, 31991488, 30166592 and 19 more
- EZR: ExTRI2, GEREDB; PMID 20010876
- FABP5 (fatty acid binding protein 5): ExTRI2; PMID 15922867
- FANCD2: ExTRI2; PMID 25838973, 23764397
- FASLG: ExTRI2, TRRUST, TFactS, DoRothEA_A (27 up, 0 down); PMID 12655294, 10734130, 14563113, 14519204, 9794227, 20101459, 11050389, 15302589 and 9 more
- FASN: ExTRI2, HTRI, TFactS, DoRothEA_A (6 up, 1 down); PMID 12695333, 14519204, 37151387, 32002539, 33199826, 33187130, 33664809
- FBL: ExTRI2; PMID 32593299, 10737792, 21435462, 12950019
- FDX1: ExTRI2 (3 up, 0 down); PMID 36889365
- FGF2: ExTRI2 (3 up, 0 down); PMID 15460063, 24704828, 12775238, 25121987
- FGF3: ExTRI2, GEREDB (3 up, 0 down); PMID 7784081
- FGF4: ExTRI2; PMID 20221419
- FGF8: ExTRI2; PMID 28852180, 8297813
- FGFBP1: ExTRI2; PMID 10871606, 31911852, 34117747
- FGFR1: ExTRI2; PMID 24302556
- FGFR2: ExTRI2 (2 up, 0 down); PMID 27107424
- FGFR3: ExTRI2 (2 up, 0 down); PMID 29463565, 29423038
- FILIP1L: ExTRI2; PMID 27750216
- FIS1: ExTRI2; PMID 28624623
- FKBP4: ExTRI2, TFactS (4 up, 0 down); PMID 14519204, 28852180, 12782134
- FLT3: ExTRI2; PMID 32536235
- FLT4: ExTRI2; PMID 26735859
- FOS: ExTRI2, GEREDB (6 up, 3 down); PMID 3102606, 2139817, 8909793, 15078869, 34933640, 3405335, 10217400, 10488423 and 2 more
- FOSL1: ExTRI2, HTRI, TFactS, DoRothEA_A (3 up, 0 down); PMID 12695333, 17643117, 34992218, 27002159, 25807524
- FOXE3: ExTRI2; PMID 24503550
- FOXM1: ExTRI2, HTRI, TRRUST, TFactS, DoRothEA_A (5 up, 0 down); PMID 12695333, 20658516, 17452451, 29554906, 35476451, 30710146, 18798339, 27452522
- FOXP1: ExTRI2 (4 up, 0 down); PMID 37052757, 31631728, 32765691, 21460242
- FSCN1: ExTRI2 (3 up, 0 down); PMID 27566402, 24696454
- FUT3: ExTRI2, TRRUST, SIGNOR (4 up, 0 down); PMID 22547830
- G6PC1: ExTRI2, GEREDB (4 up, 0 down); PMID 12480946
- G6PD: ExTRI2 (7 up, 0 down); PMID 34235156, 34476741, 37843625, 29501744, 29169374, 33859744
- GABRA5: ExTRI2; PMID 24196163
- GALNT2: ExTRI2; PMID 37993881
- GALNT6: ExTRI2; PMID 37993881
- GAMT: ExTRI2; PMID 21667264
- GAPDH: ExTRI2, HTRI, TFactS, DoRothEA_A (2 up, 0 down); PMID 12695333, 23597945, 19140804, 15199147, 36560881
- GART: Pavlidis2021; PMID 18628958
- GATA3: ExTRI2; PMID 26427040
- GCLC: ExTRI2 (6 up, 1 down); PMID 16483932, 17628013, 28219903, 26907633, 12226097, 21874259
- GDF15: ExTRI2; PMID 29636108
- GJA1: ExTRI2 (3 up, 0 down); PMID 30266755, 12644583, 27154817
- GLI1 (GLI family zinc finger 1): ExTRI2 (2 up, 0 down); PMID 23525267, 24805933, 23544423
- GLS: ExTRI2, SIGNOR, GEREDB (20 up, 3 down); PMID 19219026, 31115975, 22615405, 37696420, 26603296, 34958764, 31324362, 35593463 and 16 more
- GLS2: ExTRI2 (3 up, 0 down); PMID 30563888, 26528759, 29542325, 22326218, 25529918
- GLUD1: ExTRI2 (3 up, 0 down); PMID 31734356
- GLUL: ExTRI2 (10 up, 1 down); PMID 26603296, 33552953, 31324362, 22326218, 34916485
- GNL3: ExTRI2, HTRI, TFactS, DoRothEA_A (4 up, 0 down); PMID 12747840, 22081066, 25593054
- GNPAT: ExTRI2; PMID 30143522
- GOLM1: ExTRI2 (4 up, 1 down); PMID 31591387, 34536514
- GOSR1: ExTRI2; PMID 21691299
- GOT1: ExTRI2 (4 up, 0 down); PMID 37358765, 26225650
- GP1BA: ExTRI2 (5 up, 0 down); PMID 20520840, 17360671, 19017648, 17873907, 20157117
- GPAA1 (glycosylphosphatidylinositol anchor attachment 1): ExTRI2; PMID 32432756
- GPC1 (glypican 1): ExTRI2; PMID 33712571
- GPN1: ExTRI2; PMID 33079728
- GPN3: ExTRI2; PMID 33079728
- GREB1: ExTRI2; PMID 24735615
- GRIN2A: ExTRI2; PMID 12068077
- GRINA: ExTRI2; PMID 30541591
- GRK4: ExTRI2, TFactS (3 up, 0 down); PMID 34103922, 29614490, 23509080
- GSK3A: ExTRI2; PMID 29753759
- GSR: ExTRI2; PMID 38182558
- GUSB: ExTRI2 (3 up, 0 down); PMID 29188532
- GZMB: ExTRI2; PMID 19041771, 38000677
- H19: ExTRI2 (15 up, 1 down); PMID 26482621, 26722426, 28105222, 24685695, 16707459, 32362074, 24671855, 36680478 and 2 more
- H2AZ1: HTRI, TFactS; PMID 12695333, 18414489, 11085504
- H6PD: TFactS; PMID 11085504
- HAS2: TFactS; PMID 11085504
- HDAC2: ExTRI2, TRRUST, GEREDB, DoRothEA_A (9 up, 0 down); PMID 20697349, 20716118, 15144953, 15382088
- HDAC5: ExTRI2; PMID 31690832
- HDAC6: ExTRI2; PMID 18641367
- HDC: ExTRI2; PMID 36265493
- HELLS: ExTRI2 (3 up, 0 down); PMID 28900510, 30779712
- HERC5: ExTRI2, TFactS, DoRothEA_A (3 up, 0 down); PMID 11983916
- HIF1A: ExTRI2, HTRI, TFactS, NTNU Curated, DoRothEA_A (17 up, 2 down); PMID 12695333, 18632605, 23237807, 33158815, 22186139, 27104757, 30081903, 32380424 and 9 more
- HK1: ExTRI2 (3 up, 1 down); PMID 34692483, 35282044, 33850556, 36033372, 37038711
- HK2: ExTRI2, SIGNOR, NTNU Curated (24 up, 2 down); PMID 17785433, 24662831, 28445985, 35689245, 22100782, 37433897, 28467822, 34692483 and 22 more
- HLA-DRB1 (major histocompatibility complex, class II, DR beta 1): NTNU Curated; PMID 18544564
- HLA-DRB4: ExTRI2 (6 up, 0 down); PMID 17881904, 25796504, 26463141, 18701488
- HLA-F: TRRUST, TFactS, SIGNOR, DoRothEA_A (2 up, 3 down); PMID 8206526
- HMGA1 (high mobility group AT-hook 1): ExTRI2, GEREDB (6 up, 0 down); PMID 19729480, 10891489, 12002338, 10945639, 33648560
